4'-Hydroxy-3'-prenylacetophenone
KEGG compound C10702

Properties
- Formula: C13H16O2
- Exact mass: 204.1150
- Mol weight: 204.26

Cross-references
- CAS: 35816-89-8
- PubChem: 12885
- KNApSAcK: C00002699
- NIKKAJI: J294.470G
